Inhibition, Intestinal FXR leads to Ileal FGF15/FGF19 secretion, decreased
Key event relationship 3775, AOP-Wiki
Upstream event: Inhibition, Intestinal FXR
Downstream event: Ileal FGF15/FGF19 secretion, decreased

Part of:
- Intestinal FXR inhibition leading to steatohepatitis via gut‑liver axis dysregulation (AOP 642)